N-formylmethanofuran (cpd39980) in ModelSEED biochemistry

formula C35H39N4O16, charge -5; SMILES O=CNCc1cc(COc2ccc(CCNC(=O)CC[C@H](NC(=O)CC[C@H](NC(=O)CC[C@H](C(=O)[O-])[C@@H](CCC(=O)[O-])C(=O)[O-])C(=O)[O-])C(=O)[O-])cc2)co1; InChIKey RGBIJPWAWLXPOC-XUJYPJAKSA-I

Synonyms: N-formylmethanofuran pentaanion

ChEBI 57727

Consumed in:
- H+ + H4MPT + N-formylmethanofuran <=> MFR + N(5)-formyl-5,6,7,8-tetrahydromethanopterin (rxn49184)
- H2O + N-formylmethanofuran + 2 oxidized [2Fe-2S]-[ferredoxin] <=> CO2 + H+ + MFR + 2 reduced [2Fe-2S]-[ferredoxin] (rxn49309)
- H2O + N-formylmethanofuran => Formate + MFR (rxn49635)